Causal activity model. Organism: Homo sapiens, HIV-1 M:B_HXB2R.

1. aspartic-type endopeptidase activity, enabled by gag-pol [direct assay: PMID 33542150]
   input: CARD8 [PMID 33542150]
   part of: protein processing [PMID 33542150]
   directly positively regulates (+) step 2 (CARD8 pattern recognition receptor activity) [direct assay: PMID 33542150]

2. pattern recognition receptor activity, enabled by CARD8 [direct assay: PMID 33542150]
   occurs in: cytoplasm [PMID 24517500]
   part of: CARD8 inflammasome complex assembly [PMID 33420033]
   directly positively regulates (+) step 3 (CARD8 molecular condensate scaffold activity) [direct assay: PMID 33542150]

3. molecular condensate scaffold activity, enabled by CARD8 [direct assay: PMID 33053349]
   occurs in: cytoplasm [PMID 24517500]
   part of: CARD8 inflammasome complex assembly [PMID 33053349]
   directly positively regulates (+) step 4 (CARD8 cysteine-type endopeptidase activator activity) [direct assay: PMID 33053349]

4. cysteine-type endopeptidase activator activity, enabled by CARD8 [direct assay: PMID 31525884]
   input: CASP1 [PMID 31525884]
   occurs in: cytoplasm [PMID 24517500]
   part of: CARD8 inflammasome complex assembly [PMID 31525884]
   directly positively regulates (+) step 5 (CASP1 cysteine-type endopeptidase activity) [direct assay: PMID 31525884]

5. cysteine-type endopeptidase activity, enabled by CASP1 [direct assay: PMID 32109412]
   input: CASP1 [PMID 32109412]
   occurs in: cytosol [PMID 20197547]
   part of: protein maturation (part of positive regulation of inflammatory response) [PMID 32109412]
   directly positively regulates (+) step 6 (CASP1 cysteine-type endopeptidase activity) [direct assay: PMID 32109412]

6. cysteine-type endopeptidase activity, enabled by CASP1 [direct assay: PMID 32109412]
   input: GSDMD [PMID 32109412]
   occurs in: cytosol [PMID 20197547]
   part of: protein maturation (part of positive regulation of inflammatory response) [PMID 32109412]
   directly positively regulates (+) step 7 (GSDMD phosphatidylinositol-4,5-bisphosphate binding) [direct assay: PMID 32109412]

7. phosphatidylinositol-4,5-bisphosphate binding, enabled by GSDMD [direct assay: PMID 27281216]
   occurs in: plasma membrane [PMID 32109412]
   part of: pyroptotic cell death [PMID 32109412]
   directly positively regulates (+) step 8 (GSDMD wide pore channel activity) [direct assay: PMID 27281216]

8. wide pore channel activity, enabled by GSDMD [direct assay: PMID 32109412]
   occurs in: plasma membrane [PMID 32109412]
   part of: pyroptotic cell death [PMID 32109412]

Gene products: CARD8, CASP1, GSDMD, gag-pol

Model: Activation of the CARD8 inflammasome by HIV-1 protease, leading to pyroptosis (Human)